MRPL13 (SGD:S000001714)
Organism: Saccharomyces cerevisiae S288C
Type: Gene Ontology causal activity model

Annotated activities:
- MRPL13 acts in mitochondrial translation [PMID 2060626]
- MRPL13 has structural constituent of ribosome [PMID 2060626]
Other statements:
- MRPL13 (located in mitochondrion) [PMID 24769239]
- MRPL13 (part of mitochondrial large ribosomal subunit) [PMID 2060626]